# DAGLA
Organism: Homo sapiens
Protein name: Diacylglycerol lipase-alpha

Receptors in cell-cell communication lists:
CNR1 (Cannabinoid receptor 1): listed by OmniPath ligrecextra; PMID 15115777
CNR2 (Cannabinoid receptor 2): listed by OmniPath ligrecextra; PMID 15115778
GPR55 (G protein-coupled receptor 55): listed by OmniPath ligrecextra; PMID 20298715